Regulon: SoxR regulon
Organism: Klebsiella pneumoniae subsp. pneumoniae MGH 78578
Source: RegPrecise 3
Regulator type: Transcription factor
Regulation mode: activator (repressor)
Size: 3 genes in 3 operons
Method: comparative genomics reconstruction; positions are relative to the first gene's start codon
Biological process: Superoxide stress response
Effector: Paraquat
Regulator family: MerR
Regulator locus tag: KPN_04463
Regulog: SoxR - Enterobacteriales

Regulated operons:
- PF00903. Site: ATCTCAAGTTAACTTGAGGT at -59 (score 6.9). Genes: PF00903 (KPN_01861): Glyoxalase/bleomycin resistance protein/dioxygenase.
- soxS. Site: ACCTCAAGTTAACTTGAGGA at -74 (score 7.4). Genes: soxS (KPN_04462): Transcriptional activator of superoxide response regulon, AraC family.
- soxR. Site: TCCTCAAGTTAACTTGAGGT at -57 (score 7.4). Genes: soxR (KPN_04463): Redox-sensitive transcriptional activator, MerR family.
